Terazosin Drug Metabolism Action Pathway (SMP0143582, PW145250)

Organism: Homo sapiens
Category: Drug Action

Compounds and other labels in the diagram:
Terazosin